# Tyrosine-protein phosphatase non-receptor type 3 (gene PTPN3, UniProt P26045, HMDBP08935, locus 9q31); also called PTP-H1, Protein-tyrosine phosphatase H1

Organism: Homo sapiens
Type: enzyme
EC: 3.1.3.48
Location: Cell membrane; Cytoplasm; Peripheral membrane protein; Cytoplasmic side; cytoskeleton
General function: Involved in phosphatase activity
Specific function: May act at junctions between the membrane and the cytoskeleton. Possesses tyrosine phosphatase activity.
Domains: PDZ (PF00595), FERM_M (PF00373), Y_phosphatase (PF00102), FERM_C (PF09380), FERM_N (PF09379)

## Reactions
Protein tyrosine phosphate + Water = protein tyrosine + Phosphate (experimental data)

## Associated metabolites
Phosphate; Water

## Gene Ontology
Biological process: negative regulation of mitotic cell cycle; negative regulation of membrane protein ectodomain proteolysis
Cellular component: cytoskeleton; internal side of plasma membrane; cytoplasm
Component: organelle; cytoplasm; intracellular part; cell part; membrane part; non-membrane-bounded organelle; intracellular non-membrane-bounded organelle; cytoskeleton; extrinsic to membrane
Function: phosphoric ester hydrolase activity; phosphatase activity; hydrolase activity; catalytic activity; protein binding; binding; phosphoprotein phosphatase activity; protein tyrosine phosphatase activity; cytoskeletal protein binding; hydrolase activity, acting on ester bonds
Molecular function: protein tyrosine phosphatase activity
Process: cellular metabolic process; phosphorus metabolic process; phosphate metabolic process; dephosphorylation; protein amino acid dephosphorylation; metabolic process

## References
PMID 15489334, PMID 18669648, PMID 15164053, PMID 19167335, PMID 1648725, PMID 1626183, PMID 7874267